RHEA:17577: ADP-glyceromanno-heptose 6-epimerase

Enzyme classification: EC 5.1.3.20, ADP-glyceromanno-heptose 6-epimerase
Equation: ADP-D-glycero-beta-D-manno-heptose = ADP-L-glycero-beta-D-manno-heptose
Left side:
- ADP-D-glycero-beta-D-manno-heptose [ADP-D-glycero-β-D-manno-heptose(2−)]: CHEBI:59967; formula C17H25N5O16P2, charge -2; SMILES Nc1ncnc2c1ncn2[C@@H]1O[C@H](COP(=O)([O-])OP(=O)([O-])O[C@@H]2O[C@H]([C@H](O)CO)[C@@H](O)[C@H](O)[C@@H]2O)[C@@H](O)[C@H]1O
Right side:
- ADP-L-glycero-beta-D-manno-heptose [ADP-L-glycero-β-D-manno-heptose(2−)]: CHEBI:61506; formula C17H25N5O16P2, charge -2; SMILES Nc1ncnc2c1ncn2[C@@H]1O[C@H](COP(=O)([O-])OP(=O)([O-])O[C@@H]2O[C@H]([C@@H](O)CO)[C@@H](O)[C@H](O)[C@@H]2O)[C@@H](O)[C@H]1O
Reaction SMILES (left to right): [H][C@]1([C@H](O)CO)O[C@@H](OP(=O)([O-])OP(=O)([O-])OC[C@H]2O[C@@H](N3C=NC4=C(N)N=CN=C43)[C@H](O)[C@@H]2O)[C@@H](O)[C@@H](O)[C@@H]1O>>[H][C@]1([C@@H](O)CO)O[C@@H](OP(=O)([O-])OP(=O)([O-])OC[C@H]2O[C@@H](N3C=NC4=C(N)N=CN=C43)[C@H](O)[C@@H]2O)[C@@H](O)[C@@H](O)[C@@H]1O
Status: approved, chemically balanced.
Gene Ontology function: GO:0008712 ADP-glyceromanno-heptose 6-epimerase activity
Cross-references: EcoCyc 5.1.3.20-RXN; MetaCyc 5.1.3.20-RXN; KEGG R05176

Enzymes curated in Swiss-Prot (158 proteins, 158 organisms):
- Escherichia coli (strain K12): hldD, ADP-L-glycero-D-manno-heptose-6-epimerase (P67910; experimental; PMID:7929099)
- Actinobacillus pleuropneumoniae serotype 3 (strain JL03): hldD, ADP-L-glycero-D-manno-heptose-6-epimerase (B0BSD7; by sequence model)
- Actinobacillus pleuropneumoniae serotype 5b (strain L20): hldD, ADP-L-glycero-D-manno-heptose-6-epimerase (A3N308; by sequence model)
- Actinobacillus pleuropneumoniae serotype 7 (strain AP76): hldD, ADP-L-glycero-D-manno-heptose-6-epimerase (B3GYT6; by sequence model)
- Actinobacillus succinogenes (strain ATCC 55618 / DSM 22257 / CCUG 43843 / 130Z): hldD, ADP-L-glycero-D-manno-heptose-6-epimerase (A6VLD2; by sequence model)
- Aeromonas hydrophila subsp. hydrophila (strain ATCC 7966 / DSM 30187 / BCRC 13018 / CCUG 14551 / JCM 1027 / KCTC 2358 / NCIMB 9240 / NCTC 8049): hldD, ADP-L-glycero-D-manno-heptose-6-epimerase (A0KQV3; by sequence model)
- Aeromonas salmonicida (strain A449): hldD, ADP-L-glycero-D-manno-heptose-6-epimerase (A4SHC0; by sequence model)
- Albidiferax ferrireducens (strain ATCC BAA-621 / DSM 15236 / T118) (Rhodoferax ferrireducens): hldD, ADP-L-glycero-D-manno-heptose-6-epimerase (Q21Y60; by sequence model)
- Aliivibrio fischeri (strain ATCC 700601 / ES114) (Vibrio fischeri): hldD, ADP-L-glycero-D-manno-heptose-6-epimerase (Q5E8J9; by sequence model)
- Aliivibrio fischeri (strain MJ11) (Vibrio fischeri): hldD, ADP-L-glycero-D-manno-heptose-6-epimerase (B5FFS9; by sequence model)
- Alkalilimnicola ehrlichii (strain ATCC BAA-1101 / DSM 17681 / MLHE-1): hldD, ADP-L-glycero-D-manno-heptose-6-epimerase (Q0A4T8; by sequence model)
- Aromatoleum aromaticum (strain DSM 19018 / LMG 30748 / EbN1) (Azoarcus sp. (strain EbN1)): hldD, ADP-L-glycero-D-manno-heptose-6-epimerase (Q5P2S1; by sequence model)
- Azoarcus olearius: hldD, ADP-L-glycero-D-manno-heptose-6-epimerase (A1KBH4; by sequence model)
- Bordetella avium (strain 197N): hldD, ADP-L-glycero-D-manno-heptose-6-epimerase (Q2L2R8; by sequence model)
- Bordetella bronchiseptica (strain ATCC BAA-588 / NCTC 13252 / RB50) (Alcaligenes bronchisepticus): hldD, ADP-L-glycero-D-manno-heptose-6-epimerase (Q7WGU9; by sequence model)
- Bordetella parapertussis (strain 12822 / ATCC BAA-587 / NCTC 13253): hldD, ADP-L-glycero-D-manno-heptose-6-epimerase (Q7W609; by sequence model)
- Bordetella pertussis (strain Tohama I / ATCC BAA-589 / NCTC 13251): hldD, ADP-L-glycero-D-manno-heptose-6-epimerase (Q7VZF5; by sequence model)
- Bordetella petrii (strain ATCC BAA-461 / DSM 12804 / CCUG 43448 / CIP 107267 / Se-1111R): hldD, ADP-L-glycero-D-manno-heptose-6-epimerase (A9IJJ7; by sequence model)
- Brachyspira hyodysenteriae (strain ATCC 49526 / WA1): hldD, ADP-L-glycero-D-manno-heptose-6-epimerase (C0QZ84; by sequence model)
- Burkholderia ambifaria (strain ATCC BAA-244 / DSM 16087 / CCUG 44356 / LMG 19182 / AMMD) (Burkholderia cepacia (strain AMMD)): hldD, ADP-L-glycero-D-manno-heptose-6-epimerase (Q0BH85; by sequence model)
- Burkholderia ambifaria (strain MC40-6): hldD, ADP-L-glycero-D-manno-heptose-6-epimerase (B1YV41; by sequence model)
- Burkholderia cenocepacia (strain ATCC BAA-245 / DSM 16553 / LMG 16656 / NCTC 13227 / J2315 / CF5610) (Burkholderia cepacia (strain J2315)): hldD, ADP-L-glycero-D-manno-heptose-6-epimerase (B4EB34; by sequence model)
- Burkholderia cenocepacia (strain HI2424): hldD, ADP-L-glycero-D-manno-heptose-6-epimerase (A0K5M9; by sequence model)
- Burkholderia lata (strain ATCC 17760 / DSM 23089 / LMG 22485 / NCIMB 9086 / R18194 / 383): hldD, ADP-L-glycero-D-manno-heptose-6-epimerase (Q39IF3; by sequence model)
- Burkholderia mallei (strain ATCC 23344): hldD, ADP-L-glycero-D-manno-heptose-6-epimerase (Q62M34; by sequence model)
- Burkholderia mallei (strain NCTC 10229): hldD, ADP-L-glycero-D-manno-heptose-6-epimerase (A2S4R1; by sequence model)
- Burkholderia mallei (strain NCTC 10247): hldD, ADP-L-glycero-D-manno-heptose-6-epimerase (A3MHP7; by sequence model)
- Burkholderia mallei (strain SAVP1): hldD, ADP-L-glycero-D-manno-heptose-6-epimerase (A1V6L4; by sequence model)
- Burkholderia multivorans (strain ATCC 17616 / 249): hldD, ADP-L-glycero-D-manno-heptose-6-epimerase (A9ADU8; by sequence model)
- Burkholderia orbicola (strain AU 1054): hldD, ADP-L-glycero-D-manno-heptose-6-epimerase (Q1BY20; by sequence model)
- Burkholderia orbicola (strain MC0-3): hldD, ADP-L-glycero-D-manno-heptose-6-epimerase (B1JXS7; by sequence model)
- Burkholderia pseudomallei (strain 1026b): hldD, ADP-L-glycero-D-manno-heptose-6-epimerase (I1WGR6; by sequence model)
- Burkholderia pseudomallei (strain 1106a): hldD, ADP-L-glycero-D-manno-heptose-6-epimerase (A3NXW3; by sequence model)
- Burkholderia pseudomallei (strain 1710b): hldD, ADP-L-glycero-D-manno-heptose-6-epimerase (Q3JPY8; by sequence model)
- Burkholderia pseudomallei (strain 668): hldD, ADP-L-glycero-D-manno-heptose-6-epimerase (A3NC24; by sequence model)
- Burkholderia pseudomallei (strain K96243): hldD, ADP-L-glycero-D-manno-heptose-6-epimerase (P0DMK5; by sequence model)
- Burkholderia thailandensis (strain ATCC 700388 / DSM 13276 / CCUG 48851 / CIP 106301 / E264): hldD, ADP-L-glycero-D-manno-heptose-6-epimerase (Q2SY18; by sequence model)
- Burkholderia vietnamiensis (strain G4 / LMG 22486) (Burkholderia cepacia (strain R1808)): hldD, ADP-L-glycero-D-manno-heptose-6-epimerase (A4JCI2; by sequence model)
- Chromobacterium violaceum (strain ATCC 12472 / DSM 30191 / JCM 1249 / CCUG 213 / NBRC 12614 / NCIMB 9131 / NCTC 9757 / MK): hldD, ADP-L-glycero-D-manno-heptose-6-epimerase (Q7NTL6; by sequence model)
- Chromohalobacter israelensis (strain ATCC BAA-138 / DSM 3043 / CIP 106854 / NCIMB 13768 / 1H11) (Chromohalobacter salexigens): hldD, ADP-L-glycero-D-manno-heptose-6-epimerase (Q1R1N5; by sequence model)
- Citrobacter koseri (strain ATCC BAA-895 / CDC 4225-83 / SGSC4696): hldD, ADP-L-glycero-D-manno-heptose-6-epimerase (A8ARK8; by sequence model)
- Cronobacter sakazakii (strain ATCC BAA-894) (Enterobacter sakazakii): hldD, ADP-L-glycero-D-manno-heptose-6-epimerase (A7MQ91; by sequence model)
- Cupriavidus metallidurans (strain ATCC 43123 / DSM 2839 / NBRC 102507 / CH34) (Ralstonia metallidurans): hldD, ADP-L-glycero-D-manno-heptose-6-epimerase (Q1LQG2; by sequence model)
- Cupriavidus necator (strain ATCC 17699 / DSM 428 / KCTC 22496 / NCIMB 10442 / H16 / Stanier 337) (Ralstonia eutropha): hldD, ADP-L-glycero-D-manno-heptose-6-epimerase (Q0KDH0; by sequence model)
- Cupriavidus pinatubonensis (strain JMP 134 / LMG 1197) (Cupriavidus necator (strain JMP 134)): hldD, ADP-L-glycero-D-manno-heptose-6-epimerase (Q46Y59; by sequence model)
- Cupriavidus taiwanensis (strain DSM 17343 / BCRC 17206 / CCUG 44338 / CIP 107171 / LMG 19424 / R1) (Ralstonia taiwanensis (strain LMG 19424)): hldD, ADP-L-glycero-D-manno-heptose-6-epimerase (B3R3C0; by sequence model)
- Dechloromonas aromatica (strain RCB): hldD, ADP-L-glycero-D-manno-heptose-6-epimerase (Q47GJ3; by sequence model)
- Edwardsiella ictaluri (strain 93-146): hldD, ADP-L-glycero-D-manno-heptose-6-epimerase (C5BB97; by sequence model)
- Enterobacter sp. (strain 638): hldD, ADP-L-glycero-D-manno-heptose-6-epimerase (A4W527; by sequence model)
- Erwinia tasmaniensis (strain DSM 17950 / CFBP 7177 / CIP 109463 / NCPPB 4357 / Et1/99): hldD, ADP-L-glycero-D-manno-heptose-6-epimerase (B2VL47; by sequence model)
- Escherichia coli (strain 55989 / EAEC): hldD, ADP-L-glycero-D-manno-heptose-6-epimerase (B7L745; by sequence model)
- Escherichia coli (strain ATCC 8739 / DSM 1576 / NBRC 3972 / NCIMB 8545 / WDCM 00012 / Crooks): hldD, ADP-L-glycero-D-manno-heptose-6-epimerase (B1IZH2; by sequence model)
- Escherichia coli (strain K12 / DH10B): hldD, ADP-L-glycero-D-manno-heptose-6-epimerase (B1X953; by sequence model)
- Escherichia coli (strain K12 / MC4100 / BW2952): hldD, ADP-L-glycero-D-manno-heptose-6-epimerase (C4ZXL1; by sequence model)
- Escherichia coli (strain SE11): hldD, ADP-L-glycero-D-manno-heptose-6-epimerase (B6I3J9; by sequence model)
- Escherichia coli (strain SMS-3-5 / SECEC): hldD, ADP-L-glycero-D-manno-heptose-6-epimerase (B1LK58; by sequence model)
- Escherichia coli (strain UTI89 / UPEC): hldD, ADP-L-glycero-D-manno-heptose-6-epimerase (Q1R4X2; by sequence model)
- Escherichia coli O127:H6 (strain E2348/69 / EPEC): hldD, ADP-L-glycero-D-manno-heptose-6-epimerase (B7ULH4; by sequence model)
- Escherichia coli O139:H28 (strain E24377A / ETEC): hldD, ADP-L-glycero-D-manno-heptose-6-epimerase (A7ZTH2; by sequence model)
- Escherichia coli O157:H7: hldD, ADP-L-glycero-D-manno-heptose-6-epimerase (P67911; by sequence model)
- Escherichia coli O157:H7 (strain EC4115 / EHEC): hldD, ADP-L-glycero-D-manno-heptose-6-epimerase (B5YWC0; by sequence model)
- Escherichia coli O17:K52:H18 (strain UMN026 / ExPEC): hldD, ADP-L-glycero-D-manno-heptose-6-epimerase (B7NES6; by sequence model)
- Escherichia coli O1:K1 / APEC: hldD, ADP-L-glycero-D-manno-heptose-6-epimerase (A1AHF5; by sequence model)
- Escherichia coli O45:K1 (strain S88 / ExPEC): hldD, ADP-L-glycero-D-manno-heptose-6-epimerase (B7MFI2; by sequence model)
- Escherichia coli O6:H1 (strain CFT073 / ATCC 700928 / UPEC): hldD, ADP-L-glycero-D-manno-heptose-6-epimerase (Q8FCA0; by sequence model)
- Escherichia coli O6:K15:H31 (strain 536 / UPEC): hldD, ADP-L-glycero-D-manno-heptose-6-epimerase (Q0TBI8; by sequence model)
- Escherichia coli O7:K1 (strain IAI39 / ExPEC): hldD, ADP-L-glycero-D-manno-heptose-6-epimerase (B7NPC7; by sequence model)
- Escherichia coli O8 (strain IAI1): hldD, ADP-L-glycero-D-manno-heptose-6-epimerase (B7M4A5; by sequence model)
- Escherichia coli O81 (strain ED1a): hldD, ADP-L-glycero-D-manno-heptose-6-epimerase (B7N1S3; by sequence model)
- Escherichia coli O9:H4 (strain HS): hldD, ADP-L-glycero-D-manno-heptose-6-epimerase (A8A683; by sequence model)
- Escherichia fergusonii (strain ATCC 35469 / DSM 13698 / CCUG 18766 / IAM 14443 / JCM 21226 / LMG 7866 / NBRC 102419 / NCTC 12128 / CDC 0568-73): hldD, ADP-L-glycero-D-manno-heptose-6-epimerase (B7LVH8; by sequence model)
- Fusobacterium nucleatum subsp. nucleatum (strain ATCC 25586 / DSM 15643 / BCRC 10681 / CIP 101130 / JCM 8532 / KCTC 2640 / LMG 13131 / VPI 4355): hldD, ADP-L-glycero-D-manno-heptose-6-epimerase (Q8RIA5; by sequence model)
- Glaesserella parasuis serovar 5 (strain SH0165) (Haemophilus parasuis): hldD, ADP-L-glycero-D-manno-heptose-6-epimerase (B8F727; by sequence model)
- Haemophilus ducreyi (strain 35000HP / ATCC 700724): hldD, ADP-L-glycero-D-manno-heptose-6-epimerase (Q7VKK8; by sequence model)
- Haemophilus influenzae (strain 86-028NP): hldD, ADP-L-glycero-D-manno-heptose-6-epimerase (Q4QLI0; by sequence model)
- Haemophilus influenzae (strain ATCC 51907 / DSM 11121 / KW20 / Rd): hldD, ADP-L-glycero-D-manno-heptose-6-epimerase (P45048; by sequence model)
- Haemophilus influenzae (strain PittGG): hldD, ADP-L-glycero-D-manno-heptose-6-epimerase (A5UIN9; by sequence model)
- Hamiltonella defensa subsp. Acyrthosiphon pisum (strain 5AT): hldD, ADP-L-glycero-D-manno-heptose-6-epimerase (C4K8I6; by sequence model)
- Histophilus somni (strain 129Pt) (Haemophilus somnus): hldD, ADP-L-glycero-D-manno-heptose-6-epimerase (Q0I569; by sequence model)
- Histophilus somni (strain 2336) (Haemophilus somnus): hldD, ADP-L-glycero-D-manno-heptose-6-epimerase (B0UWU3; by sequence model)
- Hydrogenovibrio crunogenus (strain DSM 25203 / XCL-2) (Thiomicrospira crunogena): hldD, ADP-L-glycero-D-manno-heptose-6-epimerase (Q31FG4; by sequence model)
- Klebsiella pneumoniae: hldD, ADP-L-glycero-D-manno-heptose-6-epimerase (Q9XCA1; by sequence model)
- Klebsiella pneumoniae subsp. pneumoniae (strain ATCC 700721 / MGH 78578): hldD, ADP-L-glycero-D-manno-heptose-6-epimerase (A6TFL4; by sequence model)
- Klebsiella variicola (strain 342) (Klebsiella pneumoniae): hldD, ADP-L-glycero-D-manno-heptose-6-epimerase (B5XTI2; by sequence model)
- Mannheimia succiniciproducens (strain KCTC 0769BP / MBEL55E): hldD, ADP-L-glycero-D-manno-heptose-6-epimerase (Q65WA7; by sequence model)
- Marinobacter nauticus (strain ATCC 700491 / DSM 11845 / VT8) (Marinobacter aquaeolei): hldD, ADP-L-glycero-D-manno-heptose-6-epimerase (A1TYR6; by sequence model)
- Mesorhizobium japonicum (strain LMG 29417 / CECT 9101 / MAFF 303099) (Mesorhizobium loti (strain MAFF 303099)): hldD, ADP-L-glycero-D-manno-heptose-6-epimerase (Q98I52; by sequence model)
- Neisseria gonorrhoeae: hldD, ADP-L-glycero-D-manno-heptose-6-epimerase (Q51061; by sequence model)
- Neisseria gonorrhoeae (strain ATCC 700825 / FA 1090): hldD, ADP-L-glycero-D-manno-heptose-6-epimerase (Q5F9J0; by sequence model)
- Neisseria meningitidis serogroup A / serotype 4A (strain DSM 15465 / Z2491): hldD, ADP-L-glycero-D-manno-heptose-6-epimerase (Q9JQX8; by sequence model)
- Neisseria meningitidis serogroup B (strain ATCC BAA-335 / MC58): hldD, ADP-L-glycero-D-manno-heptose-6-epimerase (Q9K002; by sequence model)
- Neisseria meningitidis serogroup C (strain 053442): hldD, ADP-L-glycero-D-manno-heptose-6-epimerase (A9M3Q7; by sequence model)
- Neisseria meningitidis serogroup C / serotype 2a (strain ATCC 700532 / DSM 15464 / FAM18): hldD, ADP-L-glycero-D-manno-heptose-6-epimerase (A1KT78; by sequence model)
- Nitratidesulfovibrio vulgaris (strain ATCC 29579 / DSM 644 / CCUG 34227 / NCIMB 8303 / VKM B-1760 / Hildenborough) (Desulfovibrio vulgaris): hldD, ADP-L-glycero-D-manno-heptose-6-epimerase (Q72ET7; by sequence model)
- Nitratidesulfovibrio vulgaris (strain DP4) (Desulfovibrio vulgaris): hldD, ADP-L-glycero-D-manno-heptose-6-epimerase (A1VGB0; by sequence model)
- Nitrosococcus oceani (strain ATCC 19707 / BCRC 17464 / JCM 30415 / NCIMB 11848 / C-107): hldD, ADP-L-glycero-D-manno-heptose-6-epimerase (Q3J7X9; by sequence model)
- Paraburkholderia phymatum (strain DSM 17167 / CIP 108236 / LMG 21445 / STM815) (Burkholderia phymatum): hldD, ADP-L-glycero-D-manno-heptose-6-epimerase (B2JF12; by sequence model)
- Paraburkholderia phytofirmans (strain DSM 17436 / LMG 22146 / PsJN) (Burkholderia phytofirmans): hldD, ADP-L-glycero-D-manno-heptose-6-epimerase (B2T625; by sequence model)
- Paraburkholderia xenovorans (strain LB400): hldD, ADP-L-glycero-D-manno-heptose-6-epimerase (Q13VD0; by sequence model)
- Pasteurella multocida (strain Pm70): hldD, ADP-L-glycero-D-manno-heptose-6-epimerase (Q9CL97; by sequence model)
- Pectobacterium atrosepticum (strain SCRI 1043 / ATCC BAA-672) (Erwinia carotovora subsp. atroseptica): hldD, ADP-L-glycero-D-manno-heptose-6-epimerase (Q6DAT7; by sequence model)
- Pectobacterium carotovorum subsp. carotovorum (strain PC1): hldD, ADP-L-glycero-D-manno-heptose-6-epimerase (C6DIA9; by sequence model)
- Photorhabdus laumondii subsp. laumondii (strain DSM 15139 / CIP 105565 / TT01) (Photorhabdus luminescens subsp. laumondii): hldD, ADP-L-glycero-D-manno-heptose-6-epimerase (Q7MY46; by sequence model)
- Polaromonas naphthalenivorans (strain CJ2): hldD, ADP-L-glycero-D-manno-heptose-6-epimerase (A1VR25; by sequence model)
- Polaromonas sp. (strain JS666 / ATCC BAA-500): hldD, ADP-L-glycero-D-manno-heptose-6-epimerase (Q12CM2; by sequence model)
- Polynucleobacter necessarius subsp. necessarius (strain STIR1): hldD, ADP-L-glycero-D-manno-heptose-6-epimerase (B1XVP6; by sequence model)
- Proteus mirabilis (strain HI4320): hldD, ADP-L-glycero-D-manno-heptose-6-epimerase (B4F132; by sequence model)
- Pseudomonas aeruginosa (strain ATCC 15692 / DSM 22644 / CIP 104116 / JCM 14847 / LMG 12228 / 1C / PRS 101 / PAO1): hldD, ADP-L-glycero-D-manno-heptose-6-epimerase (Q9HYQ8; by sequence model)
- Pseudomonas aeruginosa (strain UCBPP-PA14): hldD, ADP-L-glycero-D-manno-heptose-6-epimerase (Q02QH1; by sequence model)
- Pseudomonas paraeruginosa (strain DSM 24068 / PA7) (Pseudomonas aeruginosa (strain PA7)): hldD, ADP-L-glycero-D-manno-heptose-6-epimerase (A6V291; by sequence model)
- Psychromonas ingrahamii (strain DSM 17664 / CCUG 51855 / 37): hldD, ADP-L-glycero-D-manno-heptose-6-epimerase (A1SRT6; by sequence model)
- Ralstonia nicotianae (strain ATCC BAA-1114 / GMI1000) (Ralstonia solanacearum): hldD, ADP-L-glycero-D-manno-heptose-6-epimerase (Q8Y0X8; by sequence model)
- Ralstonia pickettii (strain 12J): hldD, ADP-L-glycero-D-manno-heptose-6-epimerase (B2U894; by sequence model)
- Salmonella agona (strain SL483): hldD, ADP-L-glycero-D-manno-heptose-6-epimerase (B5EXC5; by sequence model)
- Salmonella arizonae (strain ATCC BAA-731 / CDC346-86 / RSK2980): hldD, ADP-L-glycero-D-manno-heptose-6-epimerase (A9MKQ6; by sequence model)
- Salmonella choleraesuis (strain SC-B67): hldD, ADP-L-glycero-D-manno-heptose-6-epimerase (Q57IC3; by sequence model)
- Salmonella dublin (strain CT_02021853): hldD, ADP-L-glycero-D-manno-heptose-6-epimerase (B5FLI8; by sequence model)
- Salmonella enteritidis PT4 (strain P125109): hldD, ADP-L-glycero-D-manno-heptose-6-epimerase (B5R5E3; by sequence model)
- Salmonella gallinarum (strain 287/91 / NCTC 13346): hldD, ADP-L-glycero-D-manno-heptose-6-epimerase (B5RGG8; by sequence model)
- Salmonella heidelberg (strain SL476): hldD, ADP-L-glycero-D-manno-heptose-6-epimerase (B4T9A3; by sequence model)
- Salmonella newport (strain SL254): hldD, ADP-L-glycero-D-manno-heptose-6-epimerase (B4SXC1; by sequence model)
- Salmonella paratyphi A (strain AKU_12601): hldD, ADP-L-glycero-D-manno-heptose-6-epimerase (B5BHZ3; by sequence model)
- Salmonella paratyphi A (strain ATCC 9150 / SARB42): hldD, ADP-L-glycero-D-manno-heptose-6-epimerase (Q5PC05; by sequence model)
- Salmonella paratyphi B (strain ATCC BAA-1250 / SPB7): hldD, ADP-L-glycero-D-manno-heptose-6-epimerase (A9MVL2; by sequence model)
- Salmonella paratyphi C (strain RKS4594): hldD, ADP-L-glycero-D-manno-heptose-6-epimerase (C0Q1V2; by sequence model)
- Salmonella schwarzengrund (strain CVM19633): hldD, ADP-L-glycero-D-manno-heptose-6-epimerase (B4TZW1; by sequence model)
- Salmonella typhi: hldD, ADP-L-glycero-D-manno-heptose-6-epimerase (P67913; by sequence model)
- Salmonella typhimurium (strain LT2 / SGSC1412 / ATCC 700720): hldD, ADP-L-glycero-D-manno-heptose-6-epimerase (P67912; by sequence model)
- Serratia proteamaculans (strain 568): hldD, ADP-L-glycero-D-manno-heptose-6-epimerase (A8GLC8; by sequence model)
- Shewanella frigidimarina (strain NCIMB 400): hldD, ADP-L-glycero-D-manno-heptose-6-epimerase (Q07W60; by sequence model)
- Shewanella loihica (strain ATCC BAA-1088 / PV-4): hldD, ADP-L-glycero-D-manno-heptose-6-epimerase (A3QJB2; by sequence model)
- Shewanella piezotolerans (strain WP3 / JCM 13877): hldD, ADP-L-glycero-D-manno-heptose-6-epimerase (B8CVJ3; by sequence model)
- Shigella boydii serotype 18 (strain CDC 3083-94 / BS512): hldD, ADP-L-glycero-D-manno-heptose-6-epimerase (B2U5D7; by sequence model)
- Shigella boydii serotype 4 (strain Sb227): hldD, ADP-L-glycero-D-manno-heptose-6-epimerase (Q31V04; by sequence model)
- Shigella dysenteriae serotype 1 (strain Sd197): hldD, ADP-L-glycero-D-manno-heptose-6-epimerase (Q329N6; by sequence model)
- Shigella flexneri: hldD, ADP-L-glycero-D-manno-heptose-6-epimerase (Q83PP2; by sequence model)
- Shigella flexneri serotype 5b (strain 8401): hldD, ADP-L-glycero-D-manno-heptose-6-epimerase (Q0SYE8; by sequence model)
- Shigella sonnei (strain Ss046): hldD, ADP-L-glycero-D-manno-heptose-6-epimerase (Q3YVY3; by sequence model)
- Sodalis glossinidius (strain morsitans): hldD, ADP-L-glycero-D-manno-heptose-6-epimerase (Q2NQV7; by sequence model)
- Syntrophotalea carbinolica (strain DSM 2380 / NBRC 103641 / GraBd1) (Pelobacter carbinolicus): hldD, ADP-L-glycero-D-manno-heptose-6-epimerase (Q3A8K5; by sequence model)
- Thiobacillus denitrificans (strain ATCC 25259 / T1): hldD, ADP-L-glycero-D-manno-heptose-6-epimerase (Q3SK74; by sequence model)
- Vibrio campbellii (strain ATCC BAA-1116): hldD, ADP-L-glycero-D-manno-heptose-6-epimerase (A7MSM1; by sequence model)
- Vibrio cholerae serotype O1 (strain ATCC 39315 / El Tor Inaba N16961): hldD, ADP-L-glycero-D-manno-heptose-6-epimerase (Q06963; by sequence model)
- Vibrio cholerae serotype O1 (strain ATCC 39541 / Classical Ogawa 395 / O395): hldD, ADP-L-glycero-D-manno-heptose-6-epimerase (A5F3Z4; by sequence model)
- Vibrio cholerae serotype O1 (strain M66-2): hldD, ADP-L-glycero-D-manno-heptose-6-epimerase (C3LQK1; by sequence model)
- Vibrio parahaemolyticus serotype O3:K6 (strain RIMD 2210633): hldD, ADP-L-glycero-D-manno-heptose-6-epimerase (Q87T56; by sequence model)
- Vibrio vulnificus (strain CMCP6): hldD, ADP-L-glycero-D-manno-heptose-6-epimerase (Q8DE09; by sequence model)
- Vibrio vulnificus (strain YJ016): hldD, ADP-L-glycero-D-manno-heptose-6-epimerase (Q7MPN6; by sequence model)
- Yersinia enterocolitica serotype O:8 / biotype 1B (strain NCTC 13174 / 8081): hldD, ADP-L-glycero-D-manno-heptose-6-epimerase (A1JHX6; by sequence model)
- Yersinia pestis: hldD, ADP-L-glycero-D-manno-heptose-6-epimerase (Q8ZJN4; by sequence model)
- Yersinia pestis (strain Pestoides F): hldD, ADP-L-glycero-D-manno-heptose-6-epimerase (A4TSC8; by sequence model)
- Yersinia pestis bv. Antiqua (strain Angola): hldD, ADP-L-glycero-D-manno-heptose-6-epimerase (A9R683; by sequence model)
- Yersinia pestis bv. Antiqua (strain Antiqua): hldD, ADP-L-glycero-D-manno-heptose-6-epimerase (Q1C276; by sequence model)
- Yersinia pestis bv. Antiqua (strain Nepal516): hldD, ADP-L-glycero-D-manno-heptose-6-epimerase (Q1CD11; by sequence model)
- Yersinia pseudotuberculosis serotype I (strain IP32953): hldD, ADP-L-glycero-D-manno-heptose-6-epimerase (Q66GC7; by sequence model)
- Yersinia pseudotuberculosis serotype IB (strain PB1/+): hldD, ADP-L-glycero-D-manno-heptose-6-epimerase (B2JYP2; by sequence model)
- Yersinia pseudotuberculosis serotype O:1b (strain IP 31758): hldD, ADP-L-glycero-D-manno-heptose-6-epimerase (A7FCU3; by sequence model)
- Yersinia pseudotuberculosis serotype O:3 (strain YPIII): hldD, ADP-L-glycero-D-manno-heptose-6-epimerase (B1JQW4; by sequence model)

Literature: PMID:17316025, PMID:38498053
